MNXR193860: reaction in the MetaNetX namespace

Reaction: a reduced two electron carrier (MNXM36) + methylarsonous acid (MNXM732490) + O2 (MNXM735438) = methanol (MNXM729799) + arsenous acid (MNXM739275) + Acceptor (MNXM8975)
Not balanced or not checked.
EC numbers: 1.13.11.M19

The same reaction in each source database:
- MetaCyc RXN-22372: methylarsonous acid + dioxygen + a reduced two electron carrier => arsenous acid + methanol + an oxidized electron carrier
